Malondialdehyde
Eriocheir sinensis, Comparative Toxicogenomics Database, MeSH D008315

Effects on cell and tissue processes:
- [Glyphosate affects detection of oxidative stress] which results in increased abundance of Malondialdehyde, in Testis (PMID 35643123)
